Reaction: (3S,5R,6S)-5,6-epoxy-3-hydroxy-5,6-dihydro-12'-apo-beta-caroten-12'-al (MNXM1371703) + 2-cis,4-trans-xanthoxin (MNXM726697) = 9-cis-violaxanthin (MNXM2798) + O2 (MNXM735438)
Mass and charge balanced.

The same reaction in each source database:
- KEGG: 9-cis-Violaxanthin + Oxygen <=> Xanthoxin + C25-Epoxy-apo-aldehyde
- Rhea: 9-cis-violaxanthin + O2 = (3S,5R,6S)-5,6-epoxy-3-hydroxy-5,6-dihydro-12'-apo-beta-caroten-12'-al + 2-cis,4-trans-xanthoxin
- ModelSEED: O2 + 9-cis-Violaxanthin = Xanthoxin + C25-Epoxy-apo-aldehyde

Names: 9-cis-violaxanthin:9-cis-epoxycarotenoid dioxygenase; 9-cis-Violaxanthin:9-cis-epoxycarotenoid dioxygenase; 9-cis-epoxycarotenoid 11,12-dioxygenase; 9-cis-epoxycarotenoid dioxygenase; AtNCED3; NCED; PvNCED1; R06953; VP14; nine-cis-epoxycarotenoid dioxygenase; RXN-7974.d
EC numbers: 1.13.11.51 (9-cis-epoxycarotenoid dioxygenase)
Source identifiers: KEGG R06953, Rhea 16541, ModelSEED rxn04762, ModelSEED rxn39041
MetaNetX MNXR197980
